hsa-miR-6871-3p
Homo sapiens, miRTarBase

Content: experimentally tested microRNA to target interactions; genes are those of the organism named

Weak evidence from HITS-CLIP, PMID 19536157 (10):
- BTBD9 (BTB domain containing 9)
- ARL6IP4 (ARF like GTPase 6 interacting protein 4)
- GARIN1A (golgi associated RAB2 interactor 1A)
- DIRAS1 (DIRAS family GTPase 1)
- CSGALNACT1 (chondroitin sulfate N-acetylgalactosaminyltransferase 1)
- FAM3D (FAM3 metabolism regulating signaling molecule D)
- C8A (complement C8 alpha chain)
- DGAT1 (diacylglycerol O-acyltransferase 1)
- TOGARAM2 (TOG array regulator of axonemal microtubules 2)
- TYRO3 (TYRO3 protein tyrosine kinase)

Weak evidence from HITS-CLIP, PMID 21572407 (1):
OTUD4

Weak evidence from HITS-CLIP, PMID 23313552 (11):
PRY ZNF850 ZFPM1 MIDN ANKRD13A TRIM72 MLXIP CDK6 CNBP PRY2 ZC3H4

Weak evidence from HITS-CLIP, PMID 23824327 (12):
EPHX2, LRCH3, C3orf36, ZNF286A, CLASP1, COXFA4P1, YY2, ENTPD1, MYLK4, MRM3, EIF4EBP2, SLC26A9

Weak evidence from HITS-CLIP, PMID 28735896 (1):
SAMTOR

Weak evidence from PAR-CLIP, PMID 20371350 (4):
CBX6, PCARE, SPRTN, ZNF45

Weak evidence from PAR-CLIP, PMID 21572407 (8):
FEM1B, ISG20L2, NKIRAS2, PLAG1, PTP4A1, SH3GLB1, WWTR1, ZNF460

Weak evidence from PAR-CLIP, PMID 22012620 (10):
KIFC1 EI24 TMEM74B GAN TARS1 CASP8 SYNPO UNC119B GOLGA7 TNFRSF13C

Weak evidence from PAR-CLIP, PMID 22291592 (6):
- PLEKHG2 (pleckstrin homology and RhoGEF domain containing G2)
- PPY (pancreatic polypeptide)
- ZC3H6 (zinc finger CCCH-type containing 6)
- DCTN5 (dynactin subunit 5)
- SLC7A5P2 (solute carrier family 7 member 5 pseudogene 2)
- GLDN (gliomedin)

Weak evidence from PAR-CLIP, PMID 23446348 (6):
- DYNLT1 (dynein light chain Tctex-type 1)
- LRRC27 (leucine rich repeat containing 27)
- MDM2 (MDM2 proto-oncogene)
- PDPK1 (3-phosphoinositide dependent protein kinase 1)
- RBM4B (RNA binding motif protein 4B)
- UBE2G2 (ubiquitin conjugating enzyme E2 G2)

Weak evidence from PAR-CLIP, PMID 23592263 (18):
- BTG2 (BTG anti-proliferation factor 2)
- CALM3 (calmodulin 3)
- CCNT2 (cyclin T2)
- COL4A1 (collagen type IV alpha 1 chain)
- COMMD2 (COMM domain containing 2)
- CSRNP2 (cysteine and serine rich nuclear protein 2)
- CTC1 (CST telomere replication complex component 1)
- HDGF (heparin binding growth factor)
- NASP (nuclear autoantigenic sperm protein)
- NCS1 (neuronal calcium sensor 1)
- NEDD9 (neural precursor cell expressed, developmentally down-regulated 9)
- NUFIP2 (nuclear FMR1 interacting protein 2)
- P3H1 (prolyl 3-hydroxylase 1)
- RAET1L (retinoic acid early transcript 1L)
- SGK1 (serum/glucocorticoid regulated kinase 1)
- STAT3 (signal transducer and activator of transcription 3)
- ULBP2 (UL16 binding protein 2)
- VEGFA (vascular endothelial growth factor A)

Weak evidence from PAR-CLIP, PMID 24398324 (2):
- FRK (fyn related Src family tyrosine kinase)
- MCL1 (MCL1 apoptosis regulator, BCL2 family member)

Weak evidence from PAR-CLIP, PMID 26701625 (3):
ZBTB7B, CD276, SLC37A2

Weak evidence from PAR-CLIP, PMID 27292025 (4):
- ALDOA (aldolase, fructose-bisphosphate A)
- DDR1 (discoidin domain receptor tyrosine kinase 1)
- SLC30A10 (solute carrier family 30 member 10)
- UBE2Q1 (ubiquitin conjugating enzyme E2 Q1)
